Protoheme biosynthesis in Nitrosomonas europaea (strain ATCC 19718 / CIP 103999 / KCTC 2705 / NBRC 14298)

Class: Porphyrin-containing compound metabolism

Sub-pathway: protoheme from protoporphyrin-IX
Step 1 of 1: Ferrochelatase, gene hemH (NE1476), UniProt Q82UK8, EC 4.98.1.1
  heme b + 2 H(+) = protoporphyrin IX + Fe(2+) [RHEA:22584]
  Location: Cytoplasm
  Function: Catalyzes the ferrous insertion into protoporphyrin IX.
  Evidence for the pathway: by sequence model
